Complex: BAG1-HSP70 complex
Species: Homo sapiens
Database: CORUM
Description: Since the authors did not specify HSP70, we used isoform HSPA1A.
Functions: protein folding
Purification: affinity chromatography technology
Reference: PMID 9305631

Subunits (2):
- HSPA1A (heat shock protein family A (Hsp70) member 1A): Heat shock 70 kDa protein 1A; 2 copies
- BAG1 (BAG cochaperone 1): BAG family molecular chaperone regulator 1; 2 copies
